Organisms with evidence: Aeromonas caviae, Aphanocapsa, Arabidopsis thaliana col, Giardia intestinalis, Halobacterium salinarum, Hexamita inflata, Lactobacillus hilgardii, Mycoplasma hominis, Mycoplasma pneumoniae M129, Pseudomonas aeruginosa, Spiroplasma citri, Streptococcus ratti, Treponema denticola, Trichomonas vaginalis, Tritrichomonas suis, [Clostridium] sticklandii
Source: MetaCyc
The source copy stores no step order; order and directions below are inferred from shared metabolites.

Steps:
1. L-arginine + H2O => L-citrulline + ammonium (EC 3.5.3.6)
   enzyme: arginine deiminase, gene not recorded
   enzyme: arginine deiminase [Mycoplasma pneumoniae], encoded by arcA (MPN_560)
   enzyme: arginine deiminase, gene not recorded; inhibited by Zn2+, Cd2+, Pb2+, L-ornithine (competitive)
   enzyme: arginine deiminase [Giardia intestinalis], encoded by 3527597 (Q27657)
   enzyme: arginine deiminase, gene not recorded (protein ArcA); activated by AMP; inhibited by Ag+, L-ornithine (allosteric), N-ethylmaleimide, carbamoyl phosphate (allosteric), Hg2+
   enzyme: arginine deiminase [Halobacterium salinarum], encoded by arcA
2. H+ + L-citrulline + phosphate <=> L-ornithine + carbamoyl phosphate (EC 2.1.3.3)
   enzyme: ornithine carbamoyltransferase [Arabidopsis thaliana], encoded by OTC (At1g75330)
   enzyme: ornithine carbamoyltransferase [Homo sapiens], encoded by OTC (P00480); activated by 2-mercaptoethanol; inhibited by Zn2+, L-norvaline (competitive), L-dithiothreitol; located in cytoplasm, mitochondrial lumen, mitochondrion
   enzyme: L-ornithine carbamoyltransferase [Sulfolobus acidocaldarius], encoded by argF (Saci_1408)
   enzyme: ornithine carbamoyltransferase, catabolic [Halobacterium salinarum], encoded by arcB (VNG_6315G); activated by L-arginine; inhibited by GTP, phosphate, AMP, ADP, ATP, CTP, UTP; located in cytosol
   enzyme: ornithine carbamoyltransferase, gene not recorded
   enzyme: ornithine carbamoyltransferase [Escherichia coli], encoded by argI (b4254); inhibited by L-norvaline, a sulfhydryl reagent, Zn2+ (competitive), phosphate, N-δ-(phosphonoacetyl)-L-ornithine; located in cytosol
   enzyme: ornithine carbamoyltransferase, catabolic [Mycoplasma pneumoniae], encoded by arcB (MPN_306); located in cytosol
   enzyme: ornithine carbamoyltransferase [Escherichia coli], encoded by argF (b0273); inhibited by N-δ-(phosphonoacetyl)-L-ornithine, a sulfhydryl reagent, Zn2+ (competitive); located in cytosol
   enzyme: ornithine carbamoyltransferase [Saccharomyces cerevisiae], encoded by ARG3 (YJL088W)
   enzyme: ornithine carbamoyltransferase, catabolic [Bacillus subtilis], encoded by argF; located in cytosol
3. carbamoyl phosphate + ADP <=> carbamate + ATP (EC 2.7.2)
   enzyme: carbamate kinase [Halobacterium salinarum], encoded by arcC (VNG_6316G)
   enzyme: carbamate phosphorylase [Streptomyces sp. K01-0509], encoded by gdnR (K4JEX9)
4. carbamate + 2 H+ => CO2 + ammonium (EC 4.2.1.104; spontaneous)
   enzyme: cyanase [Ustilago maydis], encoded by cyn1 (UMAG_11378)

Genes (10): arcA, 3527597, OTC, argF, arcB, argI, ARG3, arcC, gdnR, cyn1

Pathway name: L-arginine degradation V (arginine deiminase pathway)

Identifier: ARGDEGRAD-PWY
Synonyms: L-arginine dihydrolase pathway; L-arginine deiminase degradation
Pathway class: L-arginine Degradation
Sub-pathways: L-citrulline degradation
Expected taxonomic range: Archaea; Eukaryota; Bacteria
Key reactions: ornithine carbamoyltransferase, catabolic
References: PMID 15939575, 10359490, 10733246, 12706792, 977548, 690081, 11094270, 2843090, 3534538, 12406748, 5903088, 3806049, 6312311, 8278506, 5335895, 4436643, 8759859, 5911610, 12999794, 2228433, 6303241, 3129535, 126306, 6438064, 1311296, 100070, 7866382, 12450828, 12450748, 9696763

Summary:
The arginine deiminase (ADI) pathway is widely distributed among prokaryotic organisms. It has been detected in many organisms, including lactic bacteria [PMID 10359490, 10733246, 15939575], Bacilii [PMID 4436643, 690081], Pseudomonas species [PMID 6438064, 3129535], Aeromonas species [PMID 6303241], Clostridia [PMID 12999794, 5335895], Mycoplasma secies [PMID 5911610, 126306, 6438064, 3806049], Sterptococci [PMID 2843090, 12406748], Spiroplasma secies [Igwebe78], Spirochaetes [PMID 977548], and cyanobacteria [PMID 100070]. It was also demonstrated in the halophylic archaeon Halobacterium salinarum [PMID 5903088]. In addition, the pathway is also present in some primitive eukaryotic protozoans, including Trichomonas vaginalis [PMID 6312311], Tritrichomonas suis [PMID 7866382], Hexamita inflata [PMID 12706792], and Giardia intestinalis, in which it plays a significant role in energy metabolism, providing a route for anaerobic substrate level phosphorylation [PMID 2228433].

The enzymes of this pathway have also been found in Arabidopsis thaliana col, and it was shown that Arabidopsis chloroplasts can metabolize arginine and citrulline all the way to CO2. However, since Arabidopsis rarely encounters exogenous arginine or citrulline, it is assumed that in this organism this pathway may serve as a means for extracting nitrogen from endogenous sources [PMID 8278506].

Organisms that employ this pathway use the enzyme arginine deiminase to convert arginine to L-citrulline and ammonia. Citrulline is degraded further (see L-citrulline degradation), forming ATP, CO2, and L-ornithine [PMID 8759859, 10733246]. The arginine deiminase pathway provides the organisms with energy, carbon, and nitrogen. In addition, it has been suggested that the pathway can also protect some bacteria from acidic conditions, by the production of ammonia. Indeed, the arginine deiminase system can function at very low pH. For example, in Spiroplasma citri FA-1, the pH at which arginolysis was reduced to 10% of the maximum was between 2.1 and 2.6, or more than 1 full pH unit below the minimum for glycolysis (pH 3.7), and more than 2 units below the minimum for growth in complex medium (pH 4.7) [PMID 2843090]. The arginine deiminase pathway is thought to be a critical factor in oral biofilm pH homeostasis that may inhibit the emergence of a cariogenic flora [PMID 11094270].

The genes encoding the enzymes of this pathway are often found in an operon, which may also include the arcD gene, encoding a membrane-bound arginine-ornithine antiporter, as well as a putative aminopeptidase-encoding arcT gene and a regulator-encoding arcR gene [PMID 1311296, 9696763, 12450828].
